Organism: Homo sapiens
Category: Metabolite Pathway / Drug Action

Summary:
Droxidopa is a medication used to treat symptomatic neurogenic orthostatic hypotension (nOH) caused by dopamine beta-hydroxylase deficiency, non-diabetic autonomic neuropathy and primary autonomic failure caused by conditions such as Parkinson's disease. Droxidopa is a precursor of noradrenaline that is used in the treatment of Parkinsonism. Droxidopa is an orally active synthetic precursor of norepinephrine that increases the deficient supply of norepinephrine in patients with NOH, thereby improving orthostatic blood pressure and alleviating associated symptoms of lightheadedness, dizziness, blurred vision, and syncope through the induction of tachycardia (increased heart rate) and hypertension. Norephinephrine acts at alpha-adrenergic receptors as a vasoconstrictor and at beta-adrenergic receptors as a heart stimulator and artery dilator. At the alpha-1 adrenergic receptor, droxidopa as epinephrine acts as a vasoconstrictor by contracting the smooth muscles. Norepinephrine activates the alpha-1 adrenergic receptor which activates the Gq protein cascade. This activates Phospolipase C which catalyzes Phosphatidylinositol 4,5-bisphosphate into Inositol 1,4,5-trisphosphate and Diacylglycerol. Diacylglycerol activates protain kinase C which activates the voltage-dependent calcium channel, allowing calcium to enter the cell. Inositol 1,4,5-trisphosphate activates Inositol 1,4,5-trisphosphate receptor on the sarcoplasmic reticulum which also allows calcium to enter the cell from the sarcoplasmic reticulum. This high concentration of calcium in the cytosol attaches to calmodulin which activates Myosin light chain kinase. This enzyme catalyzes Myosin light chain 3 into myosin LC-P which causes myosin to bind to actin and contract the muscle cell. The contraction of this smooth muscle causes the blood vessel to constrict. Some side effects of using droxidopa may include headache, dizziness, nausea, high blood pressure, and fainting.

Proteins:
Protein kinase C alpha type (PRKCA, P17252); Voltage-dependent P/Q-type calcium channel subunit alpha-1A (CACNA1A, O00555); Voltage-dependent L-type calcium channel subunit beta-1 (CACNB1, Q02641); Voltage-dependent calcium channel subunit alpha-2/delta-2 (CACNA2D2, Q9NY47); Inositol 1,4,5-trisphosphate receptor type 1 (ITPR1, Q14643); Myosin light chain kinase, smooth muscle (MYLK, Q15746); Alpha-1A adrenergic receptor (ADRA1A, P35348); Myosin light chain 3 (MYL3, P08590); Serine/threonine-protein phosphatase PP1-beta catalytic subunit (PPP1CB, P62140); Calmodulin-1 (CALM1, P0DP23); Phospholipase; Calmodulin; Kinase

Genes in the diagram:
GNAQ, PLCB1

Compounds and other labels in the diagram:
Activation; Adenosine triphosphate; Calcium; diacylglycerol; Droxidopa; Inositol 1,4,5-trisphosphate; Magnesium; Manganese; Norepinephrine; Phosphatidylinositol 4,5-bisphosphate; Protein

References:
PMID 29126136, PMID 12648290, PMID 32473788, PMID 3417683, PMID 3357795, PMID 2789520, PMID 10198165, PMID 8575746, PMID 9160829, PMID 6385987, PMID 7925473, PMID 12508121, PMID 11118617, PMID 10760467

Pathway: Droxidopa A1-Adrenergic Vasoconstriction Action Pathway (SMP0126494)